Reaction: [(R)-3-hydroxyalkanoate](n) (MNXM1560829) + a (3R)-3-hydroxyacyl-CoA (MNXM731619) = [(R)-3-hydroxyalkanoate](n+1) (MNXM1560830) + CoA (MNXM727276)
Not balanced or not checked.

The same reaction in each source database:
- Rhea: [(R)-3-hydroxyalkanoate](n) + a (3R)-3-hydroxyacyl-CoA = [(R)-3-hydroxyalkanoate](n+1) + CoA

Names: poly[(R)-3-hydroxyalkanoate] polymerase
EC numbers: 2.3.1.304 (poly[(R)-3-hydroxyalkanoate] polymerase)
Source identifiers: Rhea 66924
MetaNetX MNXR200842
